Organism: Schizosaccharomyces pombe 972h-
Assembly: Heteropentamer

Components:
1. rfc3 (Replication factor C subunit 3, UniProt O14003), 1 copy
2. rfc4 (Replication factor C subunit 4, UniProt O94449), 1 copy
3. rfc5 (Replication factor C subunit 5, UniProt O94697), 1 copy
4. rad17 (Checkpoint protein rad17, UniProt P50531), 1 copy
5. rfc2 (Replication factor C subunit 2, UniProt Q09843), 1 copy

Evidence: biological system reconstruction evidence based on inference from background scientific knowledge used in manual assertion (ECO:0005547)
References: PMID 20505337

Complex: DNA replication factor C complex, rad17 variant
Complex Portal accession: CPX-26444
Also called: RFC complex; Activator 1 complex

DNA-dependent ATPase clamp-loader complex that uses the energy of ATP binding and hydrolysis to recruit the checkpoint clamp complex (CPX-26422) to the recessed 5' end of a double-stranded DNA-single-stranded DNA junction as part of a DNA damage checkpoint system..

Properties: RFC consists of five subunits in a spiral arrangement, each subunit being AAA+ family proteins, and the complex contains four ATP sites located at subunit interfaces. A cavity exists in the center of this protein spiral that accommodates double-stranded DNA. Conserved polar and positively charged residues line the cavity and interact with DNA. There is a gap between two subunits, rad17 and rfc5, which may provide an exit path for single-stranded DNA from the central cavity.

Gene Ontology: DNA clamp loader activity (GO:0003689); DNA binding (GO:0003677); Rad17 RFC-like complex (GO:0031389); DNA replication checkpoint signaling (GO:0000076); ATP binding (GO:0005524)